Regulatory of miRNAs in tri-lineage differentiation of C3H10T1/2
Regulatory of miRNAs in tri-lineage differentiation of C3H10T1/2. Wei Huang, et al. Stem Cell Res Ther. 2022;13:521. PMC9682817, F4

Wnt signaling pathway regulations in tri-lineage differentiation. The Wnt signaling pathway regulate the tri-lineage differentiation of C3H10T1/2 through canonical or non-canonical signaling pathway. Specific miRNAs have been confirmed to regulate the activation or inhibition of Wnt signaling pathway, which further acts on the downstream signal molecules, and then guide the commitments of osteogenic, adipogenic and chondrogenic differentiation of C3H10T1/2. “ → ”represents the upstream signal promoting the downstream signal, and “⊥”represents the downstream signal inhibiting the downstream signal. The red arrows refer to the promoting effects, while the green arrows and lines refer to suppressing effects

Automatic matches of the figure's words to Homo sapiens gene names (unchecked): C2, SMAD4, SMAD1, MIR148A, MIR8485, MIR128-1, MIR1281
Automatic matches of the figure's words to Mus musculus gene names (unchecked): C2, Smad4, Smad1, Mir148a, Mir128-1
